Ortholog: ginsenosidase type III
KEGG ortholog K20836
Symbol: bgpA
EC: 3.2.1.191

## Functional classification
  KEGG Orthology (KO) > Not Included in Pathway or Brite > Unclassified: metabolism > Enzymes with EC numbers
  Enzymes > 3. Hydrolases > 3.2  Glycosylases > 3.2.1  Glycosidases, i.e. enzymes that hydrolyse O- and S-glycosyl compounds > 3.2.1.191  ginsenosidase type III

## Cross-references
  COG: COG1472
  CAZy: GH3

## References
  An DS et al. Identification and characterization of a novel Terrabacter ginsenosidimutans sp. nov. beta-glucosidase that transforms ginsenoside Rb1 into the rare gypenosides XVII and LXXV. Appl Environ Microbiol 76:5827-36 (2010) doi:10.1128/AEM.00106-10
